Pathway figure: Citric Acid-Mediated Abiotic Stress Tolerance in Plants
Paper: Citric Acid-Mediated Abiotic Stress Tolerance in Plants. Md. Tahjib-Ul-Arif, et al. Int J Mol Sci. 2021 Jul;22(13):7235. PMC8268203, F4

Caption: Schematic representation of CA metabolism in plants. Citrate derived from the TCA cycle can be converted to acetyl-CoA. Acetyl-CoA carboxylase converts acetyl-CoA to malonyl-CoA, a precursor for fatty acid and jasmonate biosynthesis via the octadecanoid metabolic pathway. Malonyl Co-A also feeds into the mevalonate pathway and provides building blocks of phytohormones (cytokinins, gibberellins, abscisic acid, brassinosteroids, and strigolactones) and vitamins (vitamin K and vitamin A). Oxaloacetate (OAA) can be converted into glucose-6-phosphate via PEP caroxykinase and phosphatases, providing a source of ascorbic acid as well as glucose, sucrose and fructose. 2-oxoglutarate can be converted into glutamate, feeding into GABA and amino acid biosynthesis.
